Doxepin Metabolism Pathway
Source: PathBank, through Pathway Commons. Organism: Homo sapiens.
These relations were computed from reaction records, so a cited paper may support only one of the underlying steps.

Relations between its molecules:
CYP1A2 catalyses a step that precedes the step catalysed by CYP2D6 [PMID 21277363, 28478157, 31629065].
CYP2C19 catalyses a step that precedes the step catalysed by CYP2D6 [PMID 28478157, 31629065].
CYP2C9 catalyses a step that precedes the step catalysed by CYP2D6 [PMID 21277363].
CYP3A4 catalyses a step that precedes the step catalysed by CYP2D6 [PMID 24246759, 28478157, 31629065].
N-Desmethyldoxepin is consumed under control of CYP2D6.
doxepin is consumed under control of CYP1A2, CYP2C19, CYP2C9, CYP2D6, CYP3A4.
N-Desmethyldoxepin is used to produce (E)-2-Hydroxy-N-desmethyldoxepin, Didesmethyl doxepin.
(E)-2-hydroxydoxepin is used to produce (E)-2-Hydroxy-N-desmethyldoxepin.
Doxepin N-oxide is used to produce Doxepin N-oxide glucuronide.
doxepin is used to produce (E)-2-hydroxydoxepin, Doxepin N-oxide, N-Desmethyldoxepin, formaldehyde.
CYP1A2 controls production of N-Desmethyldoxepin; formaldehyde [PMID 8553685].
CYP2C19 controls production of N-Desmethyldoxepin; formaldehyde [PMID 15616152].
CYP2C9 controls production of N-Desmethyldoxepin, formaldehyde.
CYP2D6 controls production of (E)-2-Hydroxy-N-desmethyldoxepin, (E)-2-hydroxydoxepin.
CYP3A4 controls production of N-Desmethyldoxepin; formaldehyde [PMID 9586962].

Genes (5): CYP1A2, CYP2C19, CYP2C9, CYP2D6, CYP3A4
Small molecules (8): (E)-2-Hydroxy-N-desmethyldoxepin; (E)-2-hydroxydoxepin; Didesmethyl doxepin; Doxepin N-oxide; Doxepin N-oxide glucuronide; N-Desmethyldoxepin; doxepin; formaldehyde